Caption: Three boxes that are arranged in the same row indicate comparisons of LM_LS4/LM_LS1, WD_LS4/WD_LS1, and LM_LS4/WD_LS4, respectively. The layers of boxes represent different gene copies, which are listed in a numerical order from top to bottom. LM_LS4/LM_LS1 and WD_LS4/WD_LS1 represent comparison of gene expression levels in leaves of cvs. LM and WD, respectively, between stages 1 and 4, while LM_LS4/ WD_LS4 indicates comparison of gene expression levels at stage 4 between cvs. LM and WD. The arrows with broken lines indicate multi-enzymatic reactions. PEP phosphoenolpyruvate, E4P d-erythrose 4-phosphate, DAHPS 3-deoxy-d-arabino-heptulosonate 7-phosphate synthase, DHQS 3-dehydroquinate synthase, DHD 3-dehydroquinate dehydratase, SDH shikimate dehydrogenase, SK shikimate kinase, PESPS 5-enolpyruvylshikimate-3-phosphate synthase, CS chorismate synthase, CM chorismate mutase, PPA-AT prephenate aminotransferase, ADH arogenate dehygrogenase, PDH prephenate dehydrogenase, HPP-AT 4-hydroxyphenylpyruvate aminotransferase
Paper: Investigation of benzylisoquinoline alkaloid biosynthetic pathway and its transcriptional regulation in lotus. Xianbao Deng, et al. Hortic Res. 2018;5:29. PMC5981371, F4
Pathway figure: Investigation of benzylisoquinoline alkaloid biosynthetic pathway and its transcriptional regulation in lotus
